Arabidopsis thaliana: enzymatic reactions outside pathways, EC 1.1 (part 1 of 3)

Source: AraCyc

Reactions (part 1 of 3):
- GDP-4-dehydro-α-D-rhamnose + NADPH + H+ => GDP-β-L-fucose + NADP+ (EC 1.1.1.271; 1.1.1.271-RXN)
   enzyme: GDP-4-keto-6-deoxymannose-3,5-epimerase-4-reductase, encoded by GER2 (AT1G17890)
   enzyme: GDP-4-keto-6-deoxymannose-3,5-epimerase-4-reductase, encoded by GER1 (AT1G73250); evidence: PMID 10758496, 12881408. Note: The Arabidopsis thaliana GER1 gene encoding GDP-4-keto-6-deoxymannose-3,5-epimerase-4-reductase was expressed in E.coli. Purified extracts of the overexpressed protein, incubated in the presence of GDP-4-keto-6-deoxy-D-mannose (resulting from the activity of purified GDP-mannose 4,6-dehydratase (MUR1) on GDP-mannose), were shown to produce GDP-L-fucose [PMID 10758496]. GDP-D-fucose was not detected. The enzyme was shown to require NADPH for proper activity. The boiled protein did not exhibit any detectable activity. Another study showed that GER1 interacts with MUR1 [PMID 12881408].
- perakine + NADPH + H+ => raucaffrinoline + NADP+ (EC 1.1.1.317; RXN-12673)
   enzyme: perakine reductase, encoded by AT1G60690, AT1G10810, AT1G60750, AT1G60710, AT1G60680, AT1G60730
- (S)-2-hydroxyglutarate + an oxidized electron acceptor <=> 2-oxoglutarate + a reduced electron acceptor (EC 1.1.99.2; 2-HYDROXYGLUTARATE-DEHYDROGENASE-RXN)
   enzyme: L-2-hydroxyglutarate dehydrogenase, encoded by AT3G56840
- 5-α-androstan-3β,17β-diol + NADP+ => 5α-dihydrotestosterone + NADPH + H+ (EC 1.1.1.210; RXN-24894)
   enzyme: 3beta-(or 20alpha)-hydroxysteroid dehydrogenase, encoded by AT2G37790
   enzyme: aldo-keto reductase family 4 member C9, encoded by AKR4C9 (AT2G37770); located in chloroplast; evidence: PMID 19616008, 21169366. Note: ChlAKR / AKR4C9 is an NADPH-dependent aldo-keto reductase that can act on a wide range of substrates in vitro, including sugars, steroids, and aromatic and aliphatic aldehydes [PMID 19616008]. The enzyme could act both to reduce and oxidize compounds. For example, it reduced several carbonyls (C3, C17. C20) and oxidized hydroxyl group (C17) on ketosteroids [PMID 19616008]. When tested against saturated and unsaturated aldehydes and ketones in a separate study, it only showed activity with aldehydes [PMID 21169366]. Some representative reactions catalyzed by this enzyme in vitro are shown, but, many other substrates have not been depicted. GFP-tagged AKR localizes to the chloroplast where where this enzyme likely helps to maintain the photosynthetic process by detoxifying reactive carbonyls formed during lipid peroxidation [PMID 21169366]. It may cooperate with other enzymes in that organelle, including AOR and the ChlADRs, such as AT1G54870, which share some over-lapping substrates. In general, AKR might have higher efficiency for reducing the aldehyde group of most substrates compared to the ChlADRs [PMID 21169366]. Interestingly, in vitro this protein is also able to reduce methylglyoxal, an α-dicarbonyl compound that may be produced during glycolysis, fatty acid metabolism, and protein metabolism [PMID 21169366]. Transcript levels for this enzyme rise in response to a number of stresses, including osmotic and oxidative stress [PMID 19616008]. To date, the precise enzymatic reaction, or suite of reactions, catalyzed by AKR4C9 in planta have not been determined, but, there is evidence that this enzyme plays a detoxifying role in periods of stress.
   enzyme: aldo-keto reductase family 4 member C8, encoded by AKR4C8 (AT2G37760); located in cytosol; evidence: PMID 19616008. Note: AKR4C8 is an NADPH-dependent aldo-keto reductase that can act on a wide range of substrates in vitro, including steroids and aromatic and aliphatic aldehydes [PMID 19616008]. AKR4C8 could act both to reduce and oxidize compounds. For example, it reduced several carbonyls (C3, C17) and oxidized a hydroxyl group (C17) on ketosteroids [PMID 19616008]. Some representative reactions catalyzed by this enzyme in vitro are shown, but, several other substrates have not been depicted. Unlike its closely related homolog AKR4C9, this enzyme did not act on sugars, but, interestingly, in vitro AKR4C8 was able to reduce methylglyoxal, an α-dicarbonyl compound that may be produced during glycolysis, fatty acid metabolism, and protein metabolism [PMID 19616008]. Transcript levels for this enzyme rise in response to a number of stresses, including osmotic and oxidative stress [PMID 19616008]. To date, the precise enzymatic reaction, or suite of reactions, catalyzed by AKR4C8 in planta have not been determined, but, there is evidence that this enzyme plays a detoxifying role in periods of stress.
- a ubiquinone + (R)-lactate [in] => an ubiquinol + pyruvate [in] (EC 1.1.5.12; DLACTDEHYDROGFAD-RXN)
   enzyme: D-lactate dehydrogenase, encoded by GDH (AT5G06580); located in plastid
- D-glycerate + NADP+ <=> H+ + 3-hydroxypyruvate + NADPH (EC 1.1.1; RXN0-300)
   enzyme: glyoxylate reductase (NADP), encoded by AT1G17650
- myo-inositol + NAD+ <=> scyllo-inosose + NADH + H+ (EC 1.1.1.18; MYO-INOSITOL-2-DEHYDROGENASE-RXN)
   enzyme: inositol 2-dehydrogenase, encoded by AT4G17370
- 3-[(7'-methylsulfanyl)heptyl]malate + NAD+ => 10-(methylsulfanyl)-2-oxodecanoate + CO2 + NADH (EC 1.1.1.85; RXNQT-4178)
   enzyme: methylthioalkylmalate dehydrogenase, encoded by AtIMD1 (AT5G14200); evidence: PMID 15849421. Note: The Arabidopsis genome has three isopropylmalate dehydrogenase genes. All three were shown to functionally complement a yeast leu2 mutant, suggesting they are functional isopropylmalate dehydrogenase genes. All three protein sequences have a plastid target signal. The three genes have overlapping yet distinct expression patterns. AtIMD1 (AT5G14200) is highly expressed in roots and cauline leaves, AtIMD2 (At1G80560) is modestly expressed in roots, cauline leaves and flowers, whereas AtIMD3 (At1G31180) is highly expressed in flowers.
- 4-(methylsulfanyl)-2-oxobutanoate + NADH + H+ => (2R)-2-hydroxy-4-(methylsulfanyl)butanoate + NAD+ (EC 1.1.1.428; RXN-22708)
   enzyme: 4-methylthio 2-oxobutanoate reductase (NADH), encoded by AT1G01510
- a 3β-hydroxy-δ5-steroid + NAD+ <=> a 3-oxo-δ5-steroid + NADH + H+ (EC 1.1.1.145; 1.1.1.145-RXN)
   enzyme: 3beta-hydroxy-Delta(5)-steroid dehydrogenase, encoded by AT2G47150, AT2G47130, AT3G29250, AT3G29260, AT2G47140, AT2G47120
- (2R)-tartronate semialdehyde + NAD(P)H + H+ => D-glycerate + NAD(P)+ (EC 1.1.1.60; TSA-REDUCT-RXN)
   enzyme: 2-hydroxy-3-oxopropionate reductase, encoded by AT4G29120, AT1G71170, AT1G71180
- 3-[(3'-methylsulfanyl)propyl]malate + NAD+ => 6-(methylsulfanyl)-2-oxohexanoate + CO2 + NADH (EC 1.1.1.85; RXNQT-4165)
   enzyme: methylthioalkylmalate dehydrogenase, encoded by AtIMD1 (AT5G14200); evidence: PMID 15849421. Note: The Arabidopsis genome has three isopropylmalate dehydrogenase genes. All three were shown to functionally complement a yeast leu2 mutant, suggesting they are functional isopropylmalate dehydrogenase genes. All three protein sequences have a plastid target signal. The three genes have overlapping yet distinct expression patterns. AtIMD1 (AT5G14200) is highly expressed in roots and cauline leaves, AtIMD2 (At1G80560) is modestly expressed in roots, cauline leaves and flowers, whereas AtIMD3 (At1G31180) is highly expressed in flowers.
- 3-[(5'-methylsulfanyl)pentyl]malate + NAD+ => 8-(methylsulfanyl)-2-oxooctanoate + CO2 + NADH (EC 1.1.1.85; RXNQT-4171)
   enzyme: methylthioalkylmalate dehydrogenase, encoded by AtIMD1 (AT5G14200); evidence: PMID 15849421. Note: The Arabidopsis genome has three isopropylmalate dehydrogenase genes. All three were shown to functionally complement a yeast leu2 mutant, suggesting they are functional isopropylmalate dehydrogenase genes. All three protein sequences have a plastid target signal. The three genes have overlapping yet distinct expression patterns. AtIMD1 (AT5G14200) is highly expressed in roots and cauline leaves, AtIMD2 (At1G80560) is modestly expressed in roots, cauline leaves and flowers, whereas AtIMD3 (At1G31180) is highly expressed in flowers.
- 18-hydroxyoleoyl-CoA + NADP+ <=> 18-oxo-oleoyl-CoA + NADPH + H+ (EC 1.1.1; RXN-2121)
   enzyme: ω-hydroxy fatty acid ω-alcohol dehydrogenase, encoded by AT1G72970; evidence: PMID 16404574. Note: Comparative metabolite profiling between wild type plants and the HOTHEAD mutants indicated a deficiency in oxidizing long chain ω-hydroxyfatty acids to ω-oxo fatty acids. The protein sequence of HOTHEAD shares similarity to long-chain fatty acid ω-alcohol dehydrogenase from Candida species.
   enzyme: enzyme, encoded by AT5G51950, AT1G14185, AT5G51930, AT1G12570, AT3G56060
- a primary alcohol + NAD+ <=> an aldehyde + NADH + H+ (EC 1.1.1.1; ALCOHOL-DEHYDROG-GENERIC-RXN)
   enzyme: alcohol dehydrogenase, encoded by AT1G22440, AT1G22430, AT5G42250, AT4G22110, AT1G32780, AT5G24760, AT1G64710
   enzyme: Alcohol dehydrogenase class-3, encoded by AT5G43940; evidence: PMID 18326829. Note: Glutathione-dependent formaldehyde dehydrogenase (GS-FDH) belongs to the family of class III alcohol dehydrogenases. Glutathione and formaldehyde combine non-enzymatically to form hydroxymethylglutathione, the true substrate of the GS-FDH catalyzed reaction (represented by two reactions below). This enzyme catalyzes the first step in a formaldehyde detoxification pathway. It has also been shown that this enzyme has S-nitrosoglutathione reductase activity [PMID 18326829].
   enzyme: Alcohol dehydrogenase class-P, encoded by ADH (AT1G77120); evidence: PMID 2277648
- sn-glycerol 3-phosphate + ubiquinone-8 => ubiquinol-8 + glycerone phosphate (EC 1.1.5.3; GLYC3PDEHYDROG-RXN)
   enzyme: glycerol-3-phosphate dehydrogenase, encoded by SDP6 (AT3G10370); located in mitochondrion; evidence: PMID 12586344. Note: SDP6 is a mitochondrial form of glycerol-3-phosphate dehydrogenase that is used to oxidize glycerol-3-phosphate to DHAP and to use the electrons to reduce the mitochondrial ubiquinone pool. The highest gene expression was detected in germinating seeds consistent with its role in storage lipid catabolism and glycerol dissimilation.
- a (3R)-2'-hydroxyisoflavanone + NADPH + H+ => a (4R)-4,2'-dihydroxyisoflavan + NADP+ (EC 1.1.1.348; RXN-18747)
   enzyme: (3R)-2'-hydroxyisoflavanone reductase, encoded by AT2G45400
- dioxygen + an (S)-2-hydroxyarboxylate => hydrogen peroxide + a 2-oxo carboxylate (EC 1.1.3.15; S-2-HYDROXY-ACID-OXIDASE-RXN)
   enzyme: (S)-2-hydroxy-acid oxidase, encoded by AT3G14150, AT3G14130, AT3G14420, AT4G18360, AT3G14415
   enzyme: glycolate oxidase, encoded by GDH (AT5G06580); located in plastid
- ribitol + NAD+ <=> D-ribulose + NADH + H+ (EC 1.1.1.56; RIBITOL-2-DEHYDROGENASE-RXN)
   enzyme: ribitol dehydrogenase, encoded by AT5G51970
- 3,4,3',4'-tetradehydroisozeaxanthin + a reduced electron acceptor => 4'-hydroxyechinenone + an oxidized electron acceptor (EC 1.1.99; RXN-16409)
   enzyme: enzyme, encoded by AT1G50450
- L-threonate + NAD+ => 2-dehydro-L-erythronate + NADH + H+ (EC 1.1.1.411; RXN-18590)
   enzyme: L-threonate 2-dehydrogenase, encoded by AT1G18270
- 3-(4-hydroxyphenyl)pyruvate + NAD(P)H + H+ => (R)-3-(4-hydroxyphenyl)lactate + NAD(P)+ (EC 1.1.1.237; 1.1.1.222-RXN)
   enzyme: Glyoxylate/hydroxypyruvate reductase A HPR2, encoded by AT1G79870; evidence: PMID 9177031. Note: Three isoforms of glycerate dehydrogenase/hydroxypyruvate reductases (HPRs) are present in the peroxisomes (HPR1) [PMID 9177031], the cytosol (HPR2) [PMID 3548703, 3281657, 16667010, 2039466, 18952776], and also in plastids (HPR3) [PMID 16666441, 21205613]. The cytosolic HPR2 preferentially uses NADPH over NADH [PMID 3281657, 16653027]. In contrast to HPR1, HPR2 is inhibited by oxalate, tartronate and phosphohydroxypyruvate [PMID 16667783, 2039466, 21205613]. It is also inhibited by supraoptimal concentrations of hydroxypyruvate [PMID 3281657, 16653027], which may be important in regulation of serine biosynthesis when photorespiration is active. The pool of cytosolic (R)-glycerate used by HPR2 may also serve as substrate for a cytosolic isozyme of EC 2.7.1.31, glycerate 3-kinase [PMID 29129375]. The combined activity of the two enzymes constitutes a cytoplasmic bypass of photorespiration, as the product 3-phospho-D-glycerate will enter glycolysis in the cytosol rather than the Calvin cycle in the chloroplasts.
   enzyme: Glyoxylate/hydroxypyruvate reductase HPR3, encoded by AT1G12550; evidence: PMID 9177031, 16666441, 21205613. Note: Three isoforms of glycerate dehydrogenase/hydroxypyruvate reductases (HPRs) are present in the peroxisomes (HPR1) [PMID 9177031], the cytosol (HPR2) [PMID 3548703, 3281657, 16667010, 2039466, 18952776], and also in plastids (HPR3) [PMID 16666441, 21205613]. A minor HPR activity (up to 10%) associated with the chloroplast fraction of pea protoplasts was reported already in 1988 [PMID 16666441]. However, the enzyme was identified only in 2011 from Arabidopsis [PMID 21205613]. The deletion of HPR3 by T-DNA insertion mutagenesis results in slightly altered leaf concentrations of the photorespiratory intermediates hydroxypyruvate, (R)-glycerate, and glycine, indicating a disrupted photorespiratory flux, but not in visible alteration of the phenotype. However a triple mutant in HPR1, HPR2, and HPR3 does show increased growth retardation, decreased photochemical efficiency, and reduced oxygen-dependent gas exchange compared with an HPR1/HPR2 double mutant. HPR3 is active with hydroxypyruvate and even more with glyoxylate, and is located in the cholroplasts [PMID 21205613].
   enzyme: hydroxyphenylpyruvate reductase, encoded by AT2G45630, AT5G28310
- C20 3-dehydrosphinganine + NADPH + H+ => C20 sphinganine + NADP+ (EC 1.1.1.102; RXN-12642)
   enzyme: 3-ketodihydrosphinganine (C20) reductase, encoded by TSC10A (AT3G06060); located in endoplasmic reticulum membrane; evidence: PMID 21421810. Note: TSC10A is a 3-ketodihydrosphinganine (KDS) reductase based on genetic complementation of a yeast mutant and direct enzymatic assays using recombinant TSC10A expressed in yeast. A functional GFP-tagged TSC10A fusion protein localizes in the ER membrane, and, like its yeast ortholog, this Arabidopsis protein appears to have its C-terminus on the cytoplasmic face of the ER, however, unlike Tsc10p from yeast, this Arabidopsis protein appears to have its N-terminus on the lumenal face of the ER [PMID 21421810]. There are also some interesting differences in the specificities of the enzymes from the two species. While the yeast Tsc10p enzyme only acts with NADPH, the TSC10A and TSC10B orthologs can also use NADH, albeit with less activity. All three enzymes, including TSC10A seem to be relatively promiscuous and can catalyze the reduction of sphinganines with chain lengths varying from 12 to 20 carbons. But, of the two related genes in Arabidopsis, TSC10A has a unique ability to produce not only the biologically relevant D-erythro form of dihydrosphingosine (DHS), but also the L-threo form that appears to have anti-cancer properties [PMID 17613006, 21421810]. Mutant plants with a disrupted TSC10A gene have altered ionomes, with increased levels of Na, K, and Rb and decreased levels of Ca, Mg, Fe, and Mo in their leaves. tsc10a-2 mutants also have higher levels of ceramides and hydroxyceramides than wild type plants but their levels of glucosylceramides are reduced. These mutants also have an altered suberin composition and deposition pattern in their roots, possibly as a result of lipid raft perturbations caused by the alterations in sphingolipid metabolism [PMID 21421810, 12949535]. TSC10A appears to be responsible for the majority of the KDS reductase activity in Arabidopsis since tsc10a-2 mutants have lost most of this activity, despite the presence of a wild type copy of the TSC10B gene. However, TSC10B likely also contributes to total KDS reductase activity in vivo based on the observation that tsc10a tsc10b double mutants are not viable [PMID 21421810].
   enzyme: 3-ketodihydrosphinganine reductase (C20), encoded by TSC10B (AT5G19200); located in endoplasmic reticulum membrane; evidence: PMID 21421810. Note: TSC10B is a 3-ketodihydrosphinganine (KDS) reductase based on genetic complementation of a yeast mutant and direct enzymatic assays using recombinant TSC10B expressed in yeast. GFP-tagged TSC10B localizes in the ER membrane, and, like its yeast ortholog, this Arabidopsis protein appears to have its C-terminus on the cytoplasmic face of the ER, (although this has not been conclusively demonstrated through experimental means). Unlike Tsc10p from yeast, this Arabidopsis protein appears to have its N-terminus on the lumenal face of the ER [PMID 21421810]. There are also some interesting differences in the specificities of the enzymes from the two species. While the yeast Tsc10p enzyme only acts with NADPH, the TSC10A and TSC10B orthologs can also use NADH, albeit with less activity. All three enzymes, including TSC10B seem to be relatively promiscuous and can catalyze the reduction of sphinganines with chain lengths varying from 12 to 20 carbons. And, of the two related genes in Arabidopsis, TSC10A has a unique ability to produce not only the biologically relevant D-erythro form of dihydrosphingosine (DHS), but also the L-threo form that appears to have anti-cancer properties [PMID 17613006, 21421810]. Mutant plants with a disrupted TSC10B gene have altered ionomes and show changes in the levels of Li, K, Rb, B, Ca, Fe, Cd, and Mo in their leaves [PMID 21421810]. TSC10A appears to be responsible for the majority of the KDS reductase activity in Arabidopsis since tsc10a-2 mutants have lost most of this activity, despite the presence of a wild type copy of the TSC10B gene. However, TSC10B likely also contributes to total KDS reductase activity in vivo based on the observation that tsc10a tsc10b double mutants are not viable. Interestingly, in tsc10b-2 mutants, the levels of 3-KDS reductase activity are higher than in wild type plants, but this likely results from the increased level of TSC10A transcripts in these plants [PMID 21421810].
- 3-[(4'-methylsulfanyl)butyl]malate + NAD+ => 7-(methylsulfanyl)-2-oxoheptanoate + CO2 + NADH (EC 1.1.1.85; RXNQT-4168)
   enzyme: methylthioalkylmalate dehydrogenase, encoded by AtIMD1 (AT5G14200); evidence: PMID 15849421. Note: The Arabidopsis genome has three isopropylmalate dehydrogenase genes. All three were shown to functionally complement a yeast leu2 mutant, suggesting they are functional isopropylmalate dehydrogenase genes. All three protein sequences have a plastid target signal. The three genes have overlapping yet distinct expression patterns. AtIMD1 (AT5G14200) is highly expressed in roots and cauline leaves, AtIMD2 (At1G80560) is modestly expressed in roots, cauline leaves and flowers, whereas AtIMD3 (At1G31180) is highly expressed in flowers.
- 3β-hydroxy-9β-pimara-7,15-diene-19,6β-olide + NAD(P)+ => momilactone A + NAD(P)H + H+ (EC 1.1.1.295; RXN-9290)
   enzyme: momilactone-A synthase, encoded by AT3G26760, AT3G26770
- NADP+ + salutaridinol <=> H+ + NADPH + salutaridine (EC 1.1.1.248; 1.1.1.248-RXN)
   enzyme: salutaridine reductase (NADPH), encoded by AT3G59710
- a secondary alcohol + NAD+ <=> a ketone + NADH + H+ (EC 1.1.1.1; RXN-12448)
   enzyme: alcohol dehydrogenase, encoded by AT1G22440, AT1G22430, AT5G42250, AT4G22110, AT1G32780, AT5G24760, AT1G64710
   enzyme: Alcohol dehydrogenase class-3, encoded by AT5G43940; evidence: PMID 18326829. Note: Glutathione-dependent formaldehyde dehydrogenase (GS-FDH) belongs to the family of class III alcohol dehydrogenases. Glutathione and formaldehyde combine non-enzymatically to form hydroxymethylglutathione, the true substrate of the GS-FDH catalyzed reaction (represented by two reactions below). This enzyme catalyzes the first step in a formaldehyde detoxification pathway. It has also been shown that this enzyme has S-nitrosoglutathione reductase activity [PMID 18326829].
   enzyme: Alcohol dehydrogenase class-P, encoded by ADH (AT1G77120); evidence: PMID 2277648
- D-glycerate + NAD+ <=> (2R)-tartronate semialdehyde + NADH + H+ (EC 1.1.1.60; RXN0-5289)
   enzyme: 2-hydroxy-3-oxopropionate reductase, encoded by AT4G29120
- a sphinganine + NAD+ <=> H+ + NADH + 3-dehydrosphinganine (EC 1.1.1; RXN-12641)
   enzyme: 3-ketodihydrosphinganine (C18) reductase, encoded by TSC10A (AT3G06060); located in endoplasmic reticulum membrane; evidence: PMID 21421810. Note: TSC10A is a 3-ketodihydrosphinganine (KDS) reductase based on genetic complementation of a yeast mutant and direct enzymatic assays using recombinant TSC10A expressed in yeast. A functional GFP-tagged TSC10A fusion protein localizes in the ER membrane, and, like its yeast ortholog, this Arabidopsis protein appears to have its C-terminus on the cytoplasmic face of the ER, however, unlike Tsc10p from yeast, this Arabidopsis protein appears to have its N-terminus on the lumenal face of the ER [PMID 21421810]. There are also some interesting differences in the specificities of the enzymes from the two species. While the yeast Tsc10p enzyme only acts with NADPH, the TSC10A and TSC10B orthologs can also use NADH, albeit with less activity. All three enzymes, including TSC10A seem to be relatively promiscuous and can catalyze the reduction of sphinganines with chain lengths varying from 12 to 20 carbons. But, of the two related genes in Arabidopsis, TSC10A has a unique ability to produce not only the biologically relevant D-erythro form of dihydrosphingosine (DHS), but also the L-threo form that appears to have anti-cancer properties [PMID 17613006, 21421810]. Mutant plants with a disrupted TSC10A gene have altered ionomes, with increased levels of Na, K, and Rb and decreased levels of Ca, Mg, Fe, and Mo in their leaves. tsc10a-2 mutants also have higher levels of ceramides and hydroxyceramides than wild type plants but their levels of glucosylceramides are reduced. These mutants also have an altered suberin composition and deposition pattern in their roots, possibly as a result of lipid raft perturbations caused by the alterations in sphingolipid metabolism [PMID 21421810, 12949535]. TSC10A appears to be responsible for the majority of the KDS reductase activity in Arabidopsis since tsc10a-2 mutants have lost most of this activity, despite the presence of a wild type copy of the TSC10B gene. However, TSC10B likely also contributes to total KDS reductase activity in vivo based on the observation that tsc10a tsc10b double mutants are not viable [PMID 21421810].
   enzyme: 3-ketodihydrosphinganine reductase, encoded by TSC10B (AT5G19200); located in endoplasmic reticulum membrane; evidence: PMID 21421810. Note: TSC10B is a 3-ketodihydrosphinganine (KDS) reductase based on genetic complementation of a yeast mutant and direct enzymatic assays using recombinant TSC10B expressed in yeast. GFP-tagged TSC10B localizes in the ER membrane, and, like its yeast ortholog, this Arabidopsis protein appears to have its C-terminus on the cytoplasmic face of the ER, (although this has not been conclusively demonstrated through experimental means). Unlike Tsc10p from yeast, this Arabidopsis protein appears to have its N-terminus on the lumenal face of the ER [PMID 21421810]. There are also some interesting differences in the specificities of the enzymes from the two species. While the yeast Tsc10p enzyme only acts with NADPH, the TSC10A and TSC10B orthologs can also use NADH, albeit with less activity. All three enzymes, including TSC10B seem to be relatively promiscuous and can catalyze the reduction of sphinganines with chain lengths varying from 12 to 20 carbons. And, of the two related genes in Arabidopsis, TSC10A has a unique ability to produce not only the biologically relevant D-erythro form of dihydrosphingosine (DHS), but also the L-threo form that appears to have anti-cancer properties [PMID 17613006, 21421810]. Mutant plants with a disrupted TSC10B gene have altered ionomes and show changes in the levels of Li, K, Rb, B, Ca, Fe, Cd, and Mo in their leaves [PMID 21421810]. TSC10A appears to be responsible for the majority of the KDS reductase activity in Arabidopsis since tsc10a-2 mutants have lost most of this activity, despite the presence of a wild type copy of the TSC10B gene. However, TSC10B likely also contributes to total KDS reductase activity in vivo based on the observation that tsc10a tsc10b double mutants are not viable. Interestingly, in tsc10b-2 mutants, the levels of 3-KDS reductase activity are higher than in wild type plants, but this likely results from the increased level of TSC10A transcripts in these plants [PMID 21421810].
